CTTNBP2 N-terminal-like protein
KEGG ortholog K27962
Symbol: CTTNBP2NL

[Functional classification]
* KEGG Orthology (KO) > Brite Hierarchies > Protein families: metabolism > Protein phosphatases and associated proteins
* Protein phosphatases and associated proteins > Protein serine/threonine phosphatases > Phosphoprotein phosphatases (PPPs) > Protein phosphatase-2 (PP2A) > Other PP2-interacting proteins

[Genes in model organisms]
* Homo sapiens (human): CTTNBP2NL
* Mus musculus (house mouse): Cttnbp2nl
* Drosophila melanogaster (fruit fly): Naus
* Rattus norvegicus (rat): Cttnbp2nl
* Danio rerio (zebrafish): cttnbp2nla, cttnbp2nlb

[Cross-references]
* GO: 0051721

[References]
* Goudreault M et al. A PP2A phosphatase high density interaction network identifies a novel striatin-interacting phosphatase and kinase complex linked to the cerebral  cavernous malformation 3 (CCM3) protein. Mol Cell Proteomics 8:157-71 (2009) doi:10.1074/mcp.M800266-MCP200
